An enzyme class
Reactions measured:
- NAD+ + H2O + Phosphonate <-> Phosphate + NADH + H+
- H2O + NADP+ + Phosphonate <-> Phosphate + H+ + NADPH

EC 1.20.1.1, phosphonate dehydrogenase (SABIO-RK enzyme)
Other names: phosphonate:NAD+ oxidoreductase; NAD:phosphite oxidoreductase; phosphite dehydrogenase
Class: Oxidoreductases > Acting on phosphorus or arsenic in donors > Acting on phosphorus or arsenic in donors, with NAD(P)+ as acceptor